Squalene synthase promotes the invasion of lung cancer cells via the osteopontin/ERK pathway
Squalene synthase promotes the invasion of lung cancer cells via the osteopontin/ERK pathway. Yi-Fang Yang, et al. Oncogenesis. 2020 Aug;9(8):78. PMC7456423, Fig. 6

SQS promotes cholesterol production and enhances lung cancer motility and invasion through the OPN axis. OPN activates ERK phosphorylation status through a cholesterol-dependent pathway.

Automatic matches of the figure's words to Homo sapiens gene names (unchecked): SRC, SKI, MMP1
